Annexin A11 (gene ANXA11, UniProt P50995, HMDBP07450, locus 10q23); also called 56 kDa autoantigen, Annexin XI, Annexin-11, CAP-50, Calcyclin-associated annexin 50

Organism: Homo sapiens
Location: Nucleus; Cytoplasm; Cytoplasm; Melanosome; cytoskeleton; Nucleus envelope; spindle; nucleoplasm
General function: Involved in calcium ion binding
Specific function: Binds specifically to calcyclin in a calcium-dependent manner. Required for midbody formation and completion of the terminal phase of cytokinesis
Domains: Annexin (PF00191)

Associated metabolites:
Calcium

Gene Ontology:
Function: ion binding; cation binding; metal ion binding; binding; calcium ion binding; lipid binding; phospholipid binding; calcium-dependent phospholipid binding

References:
PMID 15489334, PMID 19608861, PMID 18083107, PMID 17081065, PMID 19534553, PMID 18256029, PMID 7508441, PMID 11013079, PMID 11883939, PMID 12601007, PMID 12805373, PMID 15197175